Signaling by Parathyroid hormone
Organism: Homo sapiens
Source: CellPhoneDB v5

Ligand -> receptor pairs (+ joins subunits):
1. PTH -> PTH2R (ligand-receptor)
2. PTH -> PTH1R (ligand-receptor)
3. PTHLH -> PTH2R (ligand-receptor)
4. PTHLH -> PRLHR (ligand-receptor)
5. PTHLH -> PTH1R (ligand-receptor)
6. PTH2 -> PTH2R (ligand-receptor)
7. PTH2 -> PTH1R (ligand-receptor)

Ligand-side genes: PTH (Parathyroid hormone); PTH2 (Tuberoinfundibular peptide of 39 residues); PTHLH (Parathyroid hormone-related protein)
Receptor genes: PRLHR (Prolactin-releasing peptide receptor); PTH1R (Parathyroid hormone/parathyroid hormone-related peptide receptor); PTH2R (Parathyroid hormone 2 receptor)